2,3,4,7,8-pentachlorodibenzofuran
Cavia porcellus, Comparative Toxicogenomics Database, MeSH C038890

2,3,4,7,8-pentachlorodibenzofuran results in increased activity of protein:
- AHR (PMID 25654323)
